RHEA:35947: chanoclavine-I aldehyde reductase

Enzyme classification: EC 1.3.1.100, chanoclavine-I aldehyde reductase
Equation: dihydrochanoclavine-I aldehyde + NADP(+) = chanoclavine-I aldehyde + NADPH + H(+)
Left side:
- dihydrochanoclavine-I aldehyde [dihydrochanoclavine-I aldehyde(1+)]: CHEBI:65032; formula C16H21N2O, charge 1; SMILES C[NH2+][C@@H]1Cc2c[nH]c3cccc(c23)[C@H]1CC(C)C=O
- NADP(+) [NADP(3−)]: CHEBI:58349; formula C21H25N7O17P3, charge -3; SMILES NC(=O)c1ccc[n+]([C@@H]2O[C@H](COP(=O)([O-])OP(=O)([O-])OC[C@H]3O[C@@H](n4cnc5c(N)ncnc54)[C@H](OP(=O)([O-])[O-])[C@@H]3O)[C@@H](O)[C@H]2O)c1
Right side:
- chanoclavine-I aldehyde [chanoclavine-I aldehyde(1+)]: CHEBI:71487; formula C16H19N2O, charge 1; SMILES C[NH2+][C@@H]1Cc2c[nH]c3cccc(c23)[C@H]1/C=C(\C)C=O
- NADPH [NADPH(4−)]: CHEBI:57783; formula C21H26N7O17P3, charge -4; SMILES NC(=O)C1=CN([C@@H]2O[C@H](COP(=O)([O-])OP(=O)([O-])OC[C@H]3O[C@@H](n4cnc5c(N)ncnc54)[C@H](OP(=O)([O-])[O-])[C@@H]3O)[C@@H](O)[C@H]2O)C=CC1
- H(+) [hydron]: CHEBI:15378; formula H, charge 1; SMILES [H+]
Reaction SMILES (left to right): C[NH2+][C@@H]1C/C2=C/NC3=C2C(=CC=C3)[C@H]1CC(C)C=O.NC(=O)C1=CC=C[N+]([C@@H]2O[C@H](COP(=O)([O-])OP(=O)([O-])OC[C@H]3O[C@@H](N4C=NC5=C4N=CN=C5N)[C@H](OP(=O)([O-])[O-])[C@@H]3O)[C@@H](O)[C@H]2O)=C1>>C[NH2+][C@@H]1C/C2=C/NC3=C2C(=CC=C3)[C@H]1/C=C(\C)C=O.NC(=O)C1=CN([C@@H]2O[C@H](COP(=O)([O-])OP(=O)([O-])OC[C@H]3O[C@@H](N4C=NC5=C4N=CN=C5N)[C@H](OP(=O)([O-])[O-])[C@@H]3O)[C@@H](O)[C@H]2O)C=CC1.[H+]
Status: approved, chemically balanced.
Cross-references: MetaCyc RXN-13476

Enzymes curated in Swiss-Prot (3 proteins, 2 organisms):
- Aspergillus fumigatus (strain ATCC MYA-4609 / CBS 101355 / FGSC A1100 / Af293) (Neosartorya fumigata): easA, Chanoclavine-I aldehyde reductase easA (Q4WZ70; experimental; PMID:20526482)
- Penicillium roqueforti (strain FM164): ifgGI, Chanoclavine-I aldehyde reductase ifgG (W6Q2D7; by similarity); fgaOx3, Chanoclavine-I aldehyde reductase fgaOx3 (W6Q9S9; experimental; PMID:28902217)

Literature: PMID:20102147, PMID:20526482, PMID:20435769
